mmu-miR-2136
Mus musculus, miRTarBase

Content: experimentally tested microRNA to target interactions; genes are those of the organism named

Weak evidence from HITS-CLIP, PMID 21258322 (4):
- Aptx (aprataxin)
- Fam177a (family with sequence similarity 177, member A)
- Iqsec3 (IQ motif and Sec7 domain 3)
- Mettl2 (methyltransferase 2, methylcytidine)

Weak evidence from HITS-CLIP, PMID 23142080 (5):
- D16Ertd472e (DNA segment, Chr 16, ERATO Doi 472, expressed)
- Igf2bp3 (insulin-like growth factor 2 mRNA binding protein 3)
- Rcn3 (reticulocalbin 3, EF-hand calcium binding domain)
- Slc7a12 (solute carrier family 7 (cationic amino acid transporter, y+ system), member 12)
- Tmem176b (transmembrane protein 176B)

Weak evidence from HITS-CLIP, PMID 23597149 (5):
- Ly6g6c (lymphocyte antigen 6 family member G6C)
- Pdlim5 (PDZ and LIM domain 5)
- Polr2l (polymerase (RNA) II (DNA directed) polypeptide L)
- Slc8a1 (solute carrier family 8 (sodium/calcium exchanger), member 1)
- Tgfb2 (transforming growth factor, beta 2)

Weak evidence from HITS-CLIP, PMID 25083871 (2):
- Pgm2l1 (phosphoglucomutase 2-like 1)
- Ubap2 (ubiquitin-associated protein 2)
